Carm1 (coactivator-associated arginine methyltransferase 1)
Mus musculus, PhosphoSitePlus regulatory sites

Protein type: EC 2.1.1.125; METHYLTRANSFERASE; Methyltransferase; Methyltransferase, protein arginine; Nuclear receptor co-regulator
UniProt: Q9WVG6

Modified sites with a known effect (4):
- T132 phosphorylation: LKTCRGHtLERSVFS | domain CARM1 | function: protein stabilization | PMID 28637674
- S217 phosphorylation: KIYAVEAsTMAQHAE | domain PrmA | function: intracellular localization; enzymatic activity, inhibited | note: reduces cofactor AdoMet binding | PMID 19843527
- K228 ubiquitylation: QHAEVLVkSNNLTDR | domain PrmA | function: protein degradation | note: Targeting CARM1 attenuates severity of cellular injury in an experimental mouse lung in?ammation model. | PMID 34480022
- S229 phosphorylation: HAEVLVKsNNLTDRI | domain PrmA | function: molecular association, regulation; enzymatic activity, inhibited | process: transcription, inhibited | protein binding: CARM1 (disrupted) | PMID 17640894
